Regulator: C1QTNF3 (C1q and TNF related 3)
Species: Homo sapiens
Database: CollecTRI2
Regulator class: other regulator or complex
Content: signed links from curated resources and from text mining of abstracts (ExTRI2); counts in brackets are statements of an increase or a decrease

Repressed targets (1):
- PCK1 (phosphoenolpyruvate carboxykinase 1): GOA; PMID 20952387
